EC 3.4.22.B80: MERS coronavirus papain-like protease (BRENDA) (part 4 of 5)

KM:
- 0.005 mM for 7-hydroxy-3-carboxycoumarin-RLRGG-NH(CH2)4NH-DABCYL (pH 7.8, temperature not specified in the publication); Severe acute respiratory syndrome coronavirus 2 [Shan 2021]
- 0.008764 mM for [ISG15] 7-amido-4-methylcoumarin (pH 8.0, 37°C, mutant enzyme R167S/E168R); Severe acute respiratory syndrome-related coronavirus [Bekes 2016]
- 0.009359 mM for [ISG15] 7-amido-4-methylcoumarin (pH 8.0, 37°C, mutant enzyme F70S/E71K/H74G); Severe acute respiratory syndrome-related coronavirus [Bekes 2016]
- 0.01188 mM for [ISG15] 7-amido-4-methylcoumarin (pH 8.0, 37°C, mutant enzyme F70S/E71K); Severe acute respiratory syndrome-related coronavirus [Bekes 2016]
- 0.01188 mM for [ISG15] 7-amido-4-methylcoumarin (pH 8.0, 37°C, mutant enzyme M209S); Severe acute respiratory syndrome-related coronavirus [Bekes 2016]
- 0.01512 mM for [SARS PLpro monoubiquitin] 7-amido-4-methylcoumarin (pH 8.0, 37°C); Severe acute respiratory syndrome-related coronavirus [Bekes 2016]
- 0.0155 mM for 7-hydroxy-3-carboxycoumarin-RLRGG-K-DABCYL (pH 7.8, temperature not specified in the publication); Severe acute respiratory syndrome coronavirus 2 [Shan 2021]
- 0.01594 mM for [ISG15] 7-amido-4-methylcoumarin (pH 8.0, 37°C); Severe acute respiratory syndrome-related coronavirus [Bekes 2016]
- 0.0195 mM for Dabcyl-FRLKGGAPIKGV-Edans (pH 6.5, 30°C, wild-type enzyme); Severe acute respiratory syndrome-related coronavirus [Lin 2018]
- 0.0246 mM for Dabcyl-FRLKGGAPIKGV-Edans (pH 6.5, 30°C, mutant enzyme C271A); Severe acute respiratory syndrome-related coronavirus [Lin 2018]
- 0.0288 mM for Dabcyl-FRLKGGAPIKGV-Edans (pH 6.5, 30°C, wild-type enzyme); Middle East respiratory syndrome-related coronavirus [Lin 2018]
- 0.03342 mM for [SARS PLpro triazole-linked di-ubiquitin(Lys48)] 7-amido-4-methylcoumarin (pH 8.0, 37°C); Severe acute respiratory syndrome-related coronavirus [Bekes 2016]
- 0.06601 mM for [SARS PLpro triazole-linked di-ubiquitin(Lys48)] 7-amido-4-methylcoumarin (pH 8.0, 37°C, mutant enzyme F70S/E71K); Severe acute respiratory syndrome-related coronavirus [Bekes 2016]
- 0.06601 mM for [SARS PLpro triazole-linked di-ubiquitin(Lys48)] 7-amido-4-methylcoumarin (pH 8.0, 37°C, mutant enzyme M209S); Severe acute respiratory syndrome-related coronavirus [Bekes 2016]
- 0.1008 mM for [SARS PLpro triazole-linked di-ubiquitin(Lys48)] 7-amido-4-methylcoumarin (pH 8.0, 37°C, mutant enzyme R167S/E168R); Severe acute respiratory syndrome-related coronavirus [Bekes 2016]

kcat:
- 0.000318 s-1 for [ISG15] 7-amido-4-methylcoumarin (pH 8.0, 37°C, mutant enzyme R167S/E168R); Severe acute respiratory syndrome-related coronavirus [Bekes 2016]
- 0.00294 s-1 for [ISG15] 7-amido-4-methylcoumarin (pH 8.0, 37°C, mutant enzyme F70S/E71K/H74G); Severe acute respiratory syndrome-related coronavirus [Bekes 2016]
- 0.00423 s-1 for [SARS PLpro triazole-linked di-ubiquitin(Lys48)] 7-amido-4-methylcoumarin (pH 8.0, 37°C, mutant enzyme F70S/E71K/H74G); Severe acute respiratory syndrome-related coronavirus [Bekes 2016]
- 0.004774 s-1 for [ISG15] 7-amido-4-methylcoumarin (pH 8.0, 37°C, mutant enzyme M209S); Severe acute respiratory syndrome-related coronavirus [Bekes 2016]
- 0.0095 s-1 for [ISG15] 7-amido-4-methylcoumarin (pH 8.0, 37°C); Severe acute respiratory syndrome-related coronavirus [Bekes 2016]
- 0.01 s-1 for Dabcyl-FRLKGGAPIKGV-Edans (pH 6.5, 30°C, wild-type enzyme); Middle East respiratory syndrome-related coronavirus [Lin 2018]
- 0.042 s-1 for [SARS PLpro triazole-linked di-ubiquitin(Lys48)] 7-amido-4-methylcoumarin (pH 8.0, 37°C); Severe acute respiratory syndrome-related coronavirus [Bekes 2016]
- 0.0466 s-1 for [SARS PLpro triazole-linked di-ubiquitin(Lys48)] 7-amido-4-methylcoumarin (pH 8.0, 37°C, mutant enzyme M209S); Severe acute respiratory syndrome-related coronavirus [Bekes 2016]
- 0.0656 s-1 for [SARS PLpro triazole-linked di-ubiquitin(Lys48)] 7-amido-4-methylcoumarin (pH 8.0, 37°C, mutant enzyme R167S/E168R); Severe acute respiratory syndrome-related coronavirus [Bekes 2016]
- 0.12 s-1 for Dabcyl-FRLKGGAPIKGV-Edans (pH 6.5, 30°C, mutant enzyme C271A); Severe acute respiratory syndrome-related coronavirus [Lin 2018]
- 0.18 s-1 for Dabcyl-FRLKGGAPIKGV-Edans (pH 6.5, 30°C, wild-type enzyme); Severe acute respiratory syndrome-related coronavirus [Lin 2018]
- 0.5042 s-1 for [SARS PLpro monoubiquitin] 7-amido-4-methylcoumarin (pH 8.0, 37°C); Severe acute respiratory syndrome-related coronavirus [Bekes 2016]

kcat/KM:
- 0.00101 mM-1 s-1 for [SARS PLpro native di-ubiquitin(Lys48)] 7-amido-4-methylcoumarin (pH 8.0, 37°C); Severe acute respiratory syndrome-related coronavirus [Bekes 2016]
- 0.00126 mM-1 s-1 for [SARS PLpro triazole-linked di-ubiquitin(Lys48)] 7-amido-4-methylcoumarin (pH 8.0, 37°C); Severe acute respiratory syndrome-related coronavirus [Bekes 2016]
- 0.00294 mM-1 s-1 for [ISG15] 7-amido-4-methylcoumarin (pH 8.0, 37°C, mutant enzyme F70S/E71K/H74G); Severe acute respiratory syndrome-related coronavirus [Bekes 2016]
- 0.00333 mM-1 s-1 for [SARS PLpro monoubiquitin] 7-amido-4-methylcoumarin (pH 8.0, 37°C); Severe acute respiratory syndrome-related coronavirus [Bekes 2016]
- 0.00337 mM-1 s-1 for [SARS PLpro triazole-linked di-ubiquitin(Lys48)] 7-amido-4-methylcoumarin (pH 8.0, 37°C, mutant enzyme R167S/E168R); Severe acute respiratory syndrome-related coronavirus [Bekes 2016]
- 0.00364 mM-1 s-1 for [ISG15] 7-amido-4-methylcoumarin (pH 8.0, 37°C, mutant enzyme M209S); Severe acute respiratory syndrome-related coronavirus [Bekes 2016]
- 0.00423 mM-1 s-1 for [SARS PLpro triazole-linked di-ubiquitin(Lys48)] 7-amido-4-methylcoumarin (pH 8.0, 37°C, mutant enzyme F70S/E71K/H74G); Severe acute respiratory syndrome-related coronavirus [Bekes 2016]
- 0.00598 mM-1 s-1 for [ISG15] 7-amido-4-methylcoumarin (pH 8.0, 37°C); Severe acute respiratory syndrome-related coronavirus [Bekes 2016]
- 0.0065 mM-1 s-1 for [SARS PLpro triazole-linked di-ubiquitin(Lys48)] 7-amido-4-methylcoumarin (pH 8.0, 37°C, mutant enzyme M209S); Severe acute respiratory syndrome-related coronavirus [Bekes 2016]
- 0.026 mM-1 s-1 for 7-hydroxy-3-carboxycoumarin-RLRGG-K-DABCYL (pH 7.8, temperature not specified in the publication); Severe acute respiratory syndrome coronavirus 2 [Shan 2021]
- 0.0491 mM-1 s-1 for [ISG15] 7-amido-4-methylcoumarin (pH 8.0, 37°C, mutant enzyme R167S/E168R); Severe acute respiratory syndrome-related coronavirus [Bekes 2016]
- 0.07 mM-1 s-1 for 7-hydroxy-3-carboxycoumarin-RLRGG-NH(CH2)4NH-DABCYL (pH 7.8, temperature not specified in the publication); Severe acute respiratory syndrome coronavirus 2 [Shan 2021]

Function:
- coronavirus papain-like protease confers a variable virulence trait among members of the species SARS-CoV. SARS-CoV lineage with virulent papain-like proteases may have preexisted in the reservoir before onset of the epidemic; Severe acute respiratory syndrome-related coronavirus [Niemeyer 2018]
- drug target (because of the essential roles of SARS-CoV-2 papain-like protease (PLpro) in the viral polyprotein processing and suppression of host immune responses, it is a crucial target for drug discovery against COVID-19); Severe acute respiratory syndrome coronavirus 2 [Arya 2022]
- drug target (covalent docking plus MD refinement of a representative set of known SARS-CoV inhibitors into OTUB2, OTUB1, and the PLpro from SARS-CoV-2 is used to probe their inhibitor binding and rationalize a deubiquitinase selectivity. It is pointed out that the structural differences in cellular deubiquitinases suggest that these enzymes may be different enough to be selectively targeted); Severe acute respiratory syndrome coronavirus 2 [Sivakumar 2021]
- drug target (significant suppression of viral spread and promotion of antiviral immunity can be achieved by inhibition of PLpro, revealing an inspiring strategy for COVID-19 treatment); Severe acute respiratory syndrome coronavirus 2 [Li 2021]
- drug target (the enzyme is a target for antiviral drug development); Severe acute respiratory syndrome coronavirus 2 [Patchett 2021]
- drug target (the enzyme is an attractive drug target because it has multiple essential functions involved in processing viral proteins, including viral genome replication and removal of post-translational ubiquitination modifications); Severe acute respiratory syndrome coronavirus 2 [Xu 2021]
- drug target (the enzyme is an important target for the treatment of COVID-19. Discussion about the dysregulation effects of PLpro on immune system and drugs that have potential inhibitors for SCoV-2 PLpro); Severe acute respiratory syndrome coronavirus 2 [Mahmoudvand 2021]
- drug target (the enzyme represents a putative drug target for SCoV2); Severe acute respiratory syndrome coronavirus 2 [Shan 2021]
- drug target important anti-virus drug target protein; Severe acute respiratory syndrome coronavirus 2 [Wu 2020]
- metabolism (the enzyme (PLpro) is an attractive drug target because it plays an essential role in cleavage and maturation of viral polyproteins, assembly of the replicase-transcriptase complex, and disruption of host responses); Severe acute respiratory syndrome coronavirus 2 [Osipiuk 2021]
- metabolism (the enzyme significantly inhibits imiquimod-induced cytokine production through suppressing the activation of transcription factors IRF-3, NF-kappaB and AP-1. Western blot analysis with anti-Lys48 and anti-Lys63 ubiquitin antibodies indicates the SARS-CoV PLPro removes Lys63-linked ubiquitin chains of TRAF3 and TRAF6, but not Lys48-linked ubiquitin chains in un-treated and treated cells. The decrease in the activated state of TRAF3 and TRAF6 correlates with the inactivation of TBK1 in response to imiquimod by papain-like protease (PLPro). The results reveal that the antagonism of SARS-CoV PLPro on TLR7-mediated innate immunity is associated with the negative regulation of TRAF3/6-TBK1-IRF3/NF-kappaB/AP1 signals); Severe acute respiratory syndrome-related coronavirus [Li 2016b]
- metabolism (the papain-like protease is likely responsible for cleavage of the coronavirus viral polypeptide. It is also responsible for suppression of host innate immune responses by virtue of its ability to reverse host ubiquitination and ISGylation events); Severe acute respiratory syndrome coronavirus 2 [Freitas 2020]
- physiological function (Papain-like protease (PLpro) is a cysteine protease with deubiquitination and deISGylation activities, and is essential for SARS-CoV-2 replication and pathogenesis); Severe acute respiratory syndrome coronavirus 2 [Cho 2021]
- physiological function (SARS-CoV-2 papain-like protease (PLpro) is an important coronavirus enzyme that regulates viral spread and innate immune responses. SCoV-2 PLpro is multifunctional with deubiquitinating (DUB) and deISGylating activity. The enzyme is essential for viral replication and blocks the activation of type I IFN through reducing of STING dimerization, disruption of MAVS-STING-RIGI complex formation, de-ISGylation of ISG15, disregulation of TGF-beta, MAPK and NF-kappaB, deubiquitination of RIG-I, STING, IRF-3 and TBK1, and prevention of TBK1 phosphorylation through deubiquitination of TRAF3 and TRAF6); Severe acute respiratory syndrome coronavirus 2 [Mahmoudvand 2021]
- physiological function (essential roles of SARS-CoV-2 papain-like protease (PLpro) in the viral polyprotein processing and suppression of host immune responses); Severe acute respiratory syndrome coronavirus 2 [Arya 2022]
- physiological function (key enzyme encoded by SARS-CoV-2 that is essential for viral replication and immune evasion); Severe acute respiratory syndrome coronavirus 2 [Li 2021]
- physiological function (the enzyme has many roles in pathogenesis. First, it is one of the two viral cysteine proteases, that is responsible for the production of the replicase proteins required for viral replication. Second, its intrinsic deubiquitinating and deISGylating activities serve to antagonize the immune response that would otherwise hinder infection. Both deubiquitinating and deISGylating functions involve the removal of the small regulatory polypeptides, ubiquitin and ISG15, respectively, from target proteins. Ubiquitin modifications can regulate the innate immune response by affecting regulatory proteins, either by altering their stability via the ubiquitin proteasome pathway or by directly regulating their activity. ISG15 is a ubiquitin-like modifier with pleiotropic effects, typically expressed during the host cell immune response); Severe acute respiratory syndrome coronavirus 2 [Clemente 2020]
- physiological function (the enzyme has multiple essential functions involved in processing viral proteins, including viral genome replication and removal of post-translational ubiquitination modifications); Severe acute respiratory syndrome coronavirus 2 [Xu 2021]
- physiological function (the enzyme is essential for processing viral polyproteins for replication and functions in host immune evasion by cleaving ubiquitin (Ub) and ubiquitin-like protein (Ubl) conjugates. The S1 sensor region within the S1 Ub-binding site of PLpro is a potential hotspot of variability that could alter host antiviral immune responses to newly emerging SARS-CoV-2 lineages); Severe acute respiratory syndrome coronavirus 2 [Patchett 2021]
- physiological function (the enzyme is essential for viral replication); Severe acute respiratory syndrome coronavirus 2 [Sivakumar 2021]
- physiological function (the enzyme is indispensable for viral replication); Severe acute respiratory syndrome coronavirus 2 [Shan 2021]
- physiological function (the enzyme is responsible for the cleavages located at the N-terminus of the replicase polyprotein); Severe acute respiratory syndrome coronavirus 2 [Quimque 2020]
- physiological function (the enzyme mediates the processing of the viral replicase polyprotein); Severe acute respiratory syndrome coronavirus 2 [Jamalan 2021]
- physiological function (the enzyme plays an essential role in cleavage and maturation of viral polyproteins, assembly of the replicase-transcriptase complex, and disruption of host responses); Severe acute respiratory syndrome coronavirus 2 [Osipiuk 2021]
- physiological function (the enzyme regulates SARS-CoV-2 viral spread and innate immunity); Severe acute respiratory syndrome coronavirus 2 [Shin 2020]
- physiological function (the enzyme significantly triggers Egr-1 dependent activation of TGF-beta1 promoter via ROS/p38 MAPK/STAT3 pathway); Severe acute respiratory syndrome-related coronavirus [Li 2016a]
- physiological function (the papain-like protease physically interacts with and stabilizes E3 ubiquitin ligase ring-finger and CHY zinc-finger domain-containing 1 (RCHY1), and thus triggers degradation of endogenous host antiviral factor p53,which impairs viral replication); Severe acute respiratory syndrome-related coronavirus [Ma-Lauer 2016]
- physiological function proteolytically processes viral polyproteins and facilitates viral replication; Severe acute respiratory syndrome coronavirus 2 [Naidoo 2020]
- physiological function the enzyme is responsible for the cleavages of N-terminus of the replicase polyprotein to release Nsp1, Nsp2 and Nsp3, which is essential for correcting virus replication. It is an indispensable enzyme in the process of coronavirus replication and infection of the host; Severe acute respiratory syndrome coronavirus 2 [Wu 2020]

Variants:
- C111S (Tm-value of PLpro-C111S (47°C) is 2°C higher than that of PLpro (45°C)); Severe acute respiratory syndrome coronavirus 2 [Xu 2021]
- C111S (active site mutant); Severe acute respiratory syndrome coronavirus 2 [Osipiuk 2021]
- K232Q (mutation alters activity on ubiquitin); Severe acute respiratory syndrome coronavirus 2 [Patchett 2021]

pH optimum:
- 6.5; Severe acute respiratory syndrome coronavirus 2 [Arya 2022]
- 6.5 (assay at); Severe acute respiratory syndrome-related coronavirus, Middle East respiratory syndrome-related coronavirus [Lin 2018]
- 6.8 (assay at); Severe acute respiratory syndrome-related coronavirus [Park 2016]

pH range:
- 5.5-8 (pH 5.5: about 55% of maximal activity, pH 8.0: about 50% of maximal activity); Severe acute respiratory syndrome coronavirus 2 [Arya 2022]

Temperature optimum:
- 30 °C (assay at); Severe acute respiratory syndrome-related coronavirus, Middle East respiratory syndrome-related coronavirus [Lin 2018]
- 30 °C (maximum Kcat/Km at 30°C); Severe acute respiratory syndrome coronavirus 2 [Arya 2022]
- 37 °C (assay at); Severe acute respiratory syndrome-related coronavirus [Park 2016]

Temperature range:
- 25-37 °C (25°C: about 75% of maximal activity, 37°C: about 75% of maximal activity); Severe acute respiratory syndrome coronavirus 2 [Arya 2022]

pH stability:
- 7 (PLpro-C111S and PLpro-C111S/chloroxine exhibit the highest stability at pH 7.0); Severe acute respiratory syndrome coronavirus 2 [Xu 2021]

Thermal stability:
- 45 °C (Tm-value of PLpro, mixing PLpro with chloroxine increases Tm-value by 2.5°C); Severe acute respiratory syndrome coronavirus 2 [Xu 2021]
- 47 °C (Tm-value of PLpro-C111S); Severe acute respiratory syndrome coronavirus 2 [Xu 2021]
- 51.4 °C (Tm-value calculated by thermal shift assay); Middle East respiratory syndrome-related coronavirus [Malik 2017]
- 54.5 °C (Tm-value calculated by dynamic multimode spectroscopy); Middle East respiratory syndrome-related coronavirus [Malik 2017]

Stability:
- for long-term storage, 5 mM DTT is useful to prevent protein aggregation; Severe acute respiratory syndrome coronavirus 2 [Arya 2022]

Storage:
- best stability for long-term storage in a buffer containing 50 mM HEPES pH 7.5, 100 mM NaCl, and 5 mM DTT; Severe acute respiratory syndrome coronavirus 2 [Arya 2022]

Crystal structure:
- 2.85 A crystal structure of SARS PLpro bound to a diUbLys48 activity based probe; Severe acute respiratory syndrome-related coronavirus [Bekes 2016]
- crystallization of apo-form SCov-2 PLproC112S is set up in hanging-drop manner at 16°C; Severe acute respiratory syndrome coronavirus 2 [Shan 2021]
- crystals of SARS-CoV PLpro in complex with 2-mercaptoethanol or glycerol are obtained at 22°C by the sitting-drop vapor-diffusion method; Severe acute respiratory syndrome-related coronavirus [Lin 2018]
- sitting-drop and hanging drop vapor-diffusion methods, seven crystal structures are reported, including the high-resolution structure of wild-type PLpro, the active site cysteine mutant, and their complexes with inhibitors of SARS-CoV-2 PLpro, determined at 1.60-2.50 A; Severe acute respiratory syndrome coronavirus 2 [Osipiuk 2021]
- sitting-drop vapor-diffusion method at 18°C, crystal structures of the enzyme and its complex with YM155 at 2.1 A resolution; Severe acute respiratory syndrome coronavirus 2 [Zhao 2021]
- structure of PLpro in complex with GRL0617, the inhibitor binds within the S4-S3 subsites of the enzyme and induces a loop closure that shuts down catalysis at the active site; severe acute respiratory syndrome coronavirus [Ratia 2008]

Cloning:
- expression in Escherichia coli; Severe acute respiratory syndrome coronavirus 2 [Osipiuk 2021]
- expression in Escherichia coli BL21 (DE3); Severe acute respiratory syndrome coronavirus 2 [Arya 2022]
- expression in Escherichia coli BL21(DE3); Severe acute respiratory syndrome coronavirus 2 [Shin 2020]
- expression in Escherichia coli Rosetta (DE3); Severe acute respiratory syndrome coronavirus 2 [Zhao 2021]
- expression of polyprotein residues 1541-1855; severe acute respiratory syndrome coronavirus [Ratia 2008]
- overexpressed in 1484-1800 polyprotein residues Escherichia coli BL21 (DE3) pLysS; Middle East respiratory syndrome-related coronavirus [Malik 2017]
- PLpro and PLpro-C111S are expressede as His-tagged enzymes in Escherichia coli BL21(DE3); Severe acute respiratory syndrome coronavirus 2 [Xu 2021]
- transformed into T7 and expressed in Escherrichia coli; Severe acute respiratory syndrome coronavirus 2 [Freitas 2020]

Renaturation:
- the enzyme regains catalytic activity when incubated at pHs 8.0 and pH 8.5. Incubation at pH-values below 5.5 completely abolishes the catalytic activity, suggesting an irreversible inactivation of the enzyme. An irreversible loss of catalytic activity is observed at pH 9.0 and above; Severe acute respiratory syndrome coronavirus 2 [Arya 2022]

Application:
- analysis development of a dual-color probe for the simultaneous detection of Mpro and PLpro by FRET in vitro and in cells. The probe produces fluorescence from both the Cy3 and Cy5 fluorophores that are cleaved by Mpro and PLpro; Severe acute respiratory syndrome coronavirus 2 [Cheng 2022]
- drug development (SARS-CoV-2 papain-like protease (PLpro) is used to virtually screen 1697 clinical Food and Drug Administration-approved drugs. Among the top results expected to bind with SARS-CoV-2 PLpro strongly are three cell protectives and antioxidants (NAD+, quercitrin, and oxiglutatione), three antivirals (ritonavir, moroxydine, and zanamivir), two antimicrobials (doripenem and sulfaguanidine), two anticancer drugs, three benzimidazole anthelmintics, one antacid (famotidine), three anti-hypertensive ACE receptor blockers (candesartan, losartan, and valsartan) and other miscellaneous systemically or topically acting drugs. The binding patterns of these drugs are superior to the SARS CoV PLpro inhibitor, 6-mercaptopurine, suggesting a potential for repurposing these drugs to treat COVID-19. The ten drugs with the highest estimated docking scores with favorable pharmacokinetics are subjected to molecular dynamics simulations followed by molecular mechanics/generalized Born surface area binding energy calculations. Phenformin, quercetin, and ritonavir all demonstrated prospective binding affinities for SARS-CoV-2 papain-like protease over 50 ns MD simulations, with binding energy values of -56.6, -40.9, and -37.6 kcal/mol, respectively. Energetic and structural analyses show phenformin is more stable than quercetin and ritonavir. The list of the drugs provided constitutes a primer for clinical application in COVID-19 patients and guidance for further antiviral studies); Severe acute respiratory syndrome coronavirus 2 [Kandeel 2020]
- drug development (chemical-informatics approach to COVID-19 drug discovery. Monte Carlo based QSAR, virtual screening and molecular docking study of some in-house molecules as papain-like protease inhibitors); Severe acute respiratory syndrome coronavirus 2 [Amin 2020]
- drug development (inhibition of SCoV2-PLpro with GRL-0617 impairs the virus-induced cytopathogenic effect, fosters the anti-viral interferon pathway and reduces viral replication in infected cells. These results highlight a dual therapeutic strategy in which targeting of SCoV2-PLpro can suppress SARS-CoV-2 infection and promote anti-viral immunity); Severe acute respiratory syndrome coronavirus 2 [Shin 2020]
- drug development (inhibitors of papain-like protease show promising results as an antiviral therapy in vitro. A list of inhibitors is reported that suggests possible therapeutic strategies for COVID-19 treatment, using both clinical and preclinical drugs); Severe acute respiratory syndrome coronavirus 2 [Clemente 2020]
- drug development (naphthalene PLpro inhibitors designed for SARS-CoV can inhibit SARSCoV-2 PLpro as well as impede SARS-CoV-2 replication); Severe acute respiratory syndrome coronavirus 2 [Freitas 2020]
- drug development (synergistic inhibition of the enzyme by disulfiram and 6-thioguanine or mycophenolic acid implies the potential for combination treatments using these three clinically available drugs); Middle East respiratory syndrome-related coronavirus [Lin 2018]
- drug development (virtual screening-driven drug discovery of SARS-CoV2 enzyme inhibitors targeting viral attachment, replication, post-translational modification and host immunity evasion infection mechanisms. Scedapin C, quinadoline B, norquinadoline A, isochaetochromin D1 and 11alpha-dehydroxyisoterreulactone A exhibit high binding affinities on papain-like protease. Molecular dynamics simulation and subsequent totalfree energy calculation reveal that the complexes formed between the top-ranked ligands and their respective protein targets are dynamically stable with high total free energy of binding. Therefore, these compounds can be utilized as templates or prototypes for further development of multitargeting ligands against SARS-CoV2); Severe acute respiratory syndrome coronavirus 2 [Quimque 2020]
- drug development SARS-CoV-2 papain like protease is an important anti-virus drug target protein for the development of small-molecule inhibitors; Severe acute respiratory syndrome coronavirus 2 [Wu 2020]
- pharmacology (covalent docking plus MD refinement of a representative set of known SARS-CoV inhibitors into OTUB2, OTUB1, and the PLpro from SARS-CoV-2 is used to probe their inhibitor binding and rationalize a deubiquitinase selectivity. It is pointed out that the structural differences in cellular deubiquitinases suggest that these enzymes may be different enough to be selectively targeted); Severe acute respiratory syndrome coronavirus 2 [Sivakumar 2021]

References:
[Niemeyer 2018] Niemeyer, D.; Moesbauer, K.; Klein, E.; Sieberg, A.; Mettelman, R.; Mielech, A.; Dijkman, R.; Baker, S.; Drosten, C.; Mueller, M. The papain-like protease determines a virulence trait that varies among members of the SARS-coronavirus species (2018), PLoS Pathog., 14, e1007296 .
[Li 2016a] Li, S.; Wang, C.; Jou, Y.; Yang, T.; Huang, S.; Wan, L.; Lin, Y.; Lin, C. SARS coronavirus papain-like protease induces Egr-1-dependent up-regulation of TGF-beta via ROS/p38 MAPK/STAT3 pathway (2016), Sci. Rep., 6, 25754 .
[Malik 2017] Malik, A.; Alsenaidy, M.A. MERS-CoV papain-like protease (PLpro) expression, purification, and spectroscopic/thermodynamic characterization (2017), 3 Biotech, 7, 100 .
[Freitas 2020] Freitas, B.T.; Durie, I.A.; Murray, J.; Longo, J.E.; Miller, H.C.; Crich, D.; Hogan, R.J.; Tripp, R.A.; Pegan, S.D. Characterization and noncovalent inhibition of the deubiquitinase and deISGylase activity of SARS-CoV-2 papain-like protease (2020), ACS Infect. Dis., 6, 2099-2109 .
[Wu 2020] Wu, C.; Liu, Y.; Yang, Y.; Zhang, P.; Zhong, W.; Wang, Y.; Wang, Q.; Xu, Y.; Li, M.; Li, X.; Zheng, M.; Chen, L.; Li, H. Analysis of therapeutic targets for SARS-CoV-2 and discovery of potential drugs by computational methods (2020), Acta Pharm. Sin. B, 10, 766-788 .
[Lin 2018] Lin, M.H.; Moses, D.C.; Hsieh, C.H.; Cheng, S.C.; Chen, Y.H.; Sun, C.Y.; Chou, C.Y. Disulfiram can inhibit MERS and SARS coronavirus papain-like proteases via different modes (2018), Antiviral Res., 150, 155-163 .
[Li 2016b] Li, S.W.; Wang, C.Y.; Jou, Y.J.; Huang, S.H.; Hsiao, L.H.; Wan, L.; Lin, Y.J.; Kung, S.H.; Lin, C.W. SARS coronavirus papain-like protease inhibits the TLR7 signaling pathway through removing Lys63-linked polyubiquitination of TRAF3 and TRAF6 (2016), Int. J. Mol. Sci., 17, 678 .
[Clemente 2020] Clemente, V.; DArcy, P.; Bazzaro, M. Deubiquitinating enzymes in coronaviruses and possible therapeutic opportunities for COVID-19 (2020), Int. J. Mol. Sci., 21, 3492 .
[Amin 2020] Amin, S.A.; Ghosh, K.; Gayen, S.; Jha, T. Chemical-informatics approach to COVID-19 drug discovery Monte Carlo based QSAR, virtual screening and molecular docking study of some in-house molecules as papain-like protease (PLpro) inhibitors (2020), J. Biomol. Struct. Dyn., 2020, 1-10 .
[Naidoo 2020] Naidoo, D.; Roy, A.; Kar, P.; Mutanda, T.; Anandraj, A. Cyanobacterial metabolites as promising drug leads against the Mpro and PLpro of SARS-CoV-2 an in silico analysis (2020), J. Biomol. Struct. Dyn., 2020, 1-13 .
[Quimque 2020] Quimque, M.T.J.; Notarte, K.I.R.; Fernandez, R.A.T.; Mendoza, M.A.O.; Liman, R.A.D.; Lim, J.A.K.; Pilapil, L.A.E.; Ong, J.K.H.; Pastrana, A.M.; Khan, A.; Wei, D.Q.; Macabeo, A.P.G. Virtual screening-driven drug discovery of SARS-CoV2 enzyme inhibitors targeting viral attachment, replication, post-translational modification and host immunity evasion infection mechanisms (2020), J. Biomol. Struct. Dyn., 2020, 1-18 .
[Kandeel 2020] Kandeel, M.; Abdelrahman, A.H.M.; Oh-Hashi, K.; Ibrahim, A.; Venugopala, K.N.; Morsy, M.A.; Ibrahim, M.A.A. Repurposing of FDA-approved antivirals, antibiotics, anthelmintics, antioxidants, and cell protectives against SARS-CoV-2 papain-like protease (2020), J. Biomol. Struct. Dyn., 2020, 1-8 .
[Park 2016] Park, J.; Ko, J.; Kim, D.; Kim, Y.; Kwon, H.; Jeong, H.; Kim, C.; Park, K.; Lee, W.; Ryu, Y. Chalcones isolated from Angelica keiskei inhibit cysteine proteases of SARS-CoV (2016), J. Enzyme Inhib. Med. Chem., 31, 23-30 .
[Bekes 2016] Bekes, M.; van der Heden van Noort, G.J.; Ekkebus, R.; Ovaa, H.; Huang, T.T.; Lima, C.D. Recognition of Lys48-linked di-ubiquitin and deubiquitinating activities of the SARS coronavirus papain-like protease (2016), Mol. Cell, 62, 572-585 .
[Shin 2020] Shin, D.; Mukherjee, R.; Grewe, D.; Bojkova, D.; Baek, K.; Bhattacharya, A.; Schulz, L.; Widera, M.; Mehdipour, A.R.; Tascher, G.; Geurink, P.P.; Wilhelm, A.; van der Heden van Noort, G.J.; Ovaa, H.; Mueller, S.; Knobeloch, K.P.; Rajalingam, K.; Schulman, B.A.; Cinatl, J.; Hummer, G.; Ciesek, S.; Dik, D.i.k.i. Papain-like protease regulates SARS-CoV-2 viral spread and innate immunity (2020), Nature, 587, 657-662.
[Ma-Lauer 2016] Ma-Lauer, Y.; Carbajo-Lozoya, J.; Hein, M.; Mueller, M.; Deng, W.; Lei, J.; Meyer, B.; Kusov, Y.; Von Brunn, B.; Bairad, D.; Huenten, S.; Drosten, C.; Hermeking, H.; Leonhardt, H.; Mann, M.; Hilgenfeld, R.; Von Brunn, A. P53 down-regulates SARS coronavirus replication and is targeted by the SARS-unique domain and PLpro via E3 ubiquitin ligase RCHY1 (2016), Proc. Natl. Acad. Sci. USA, 113, E5192-E5201 .
[Sivakumar 2021] Sivakumar, D.; Stein, M. Binding of SARS-CoV covalent non-covalent inhibitors to the SARS-CoV-2 papain-like protease and ovarian tumor domain deubiquitinases (2021), Biomolecules, 11, 802 .
[Shan 2021] Shan, H.; Liu, J.; Shen, J.; Dai, J.; Xu, G.; Lu, K.; Han, C.; Wang, Y.; Xu, X.; Tong, Y.; Xiang, H.; Ai, Z.; Zhuang, G.; Hu, J.; Zhang, Z.; Li, Y.; Pan, L.; Tan, L. Development of potent and selective inhibitors targeting the papain-like protease of SARS-CoV-2 (2021), Cell Chem. Biol., 28, 855-865.e9 .
[Patchett 2021] Patchett, S.; Lv, Z.; Rut, W.; Bekes, M.; Drag, M.; Olsen, S.K.; Huang, T.T. A molecular sensor determines the ubiquitin substrate specificity of SARS-CoV-2 papain-like protease (2021), Cell Rep., 36, 109754 .
[Cho 2021] Cho, C.C.; Li, S.G.; Lalonde, T.J.; Yang, K.S.; Yu, G.; Qiao, Y.; Xu, S.; Ray Liu, W. Drug repurposing for the SARS-CoV-2 papain-like protease (2021), ChemMedChem, 17, e202100455 .
[Xu 2021] Xu, Y.; Chen, K.; Pan, J.; Lei, Y.; Zhang, D.; Fang, L.; Tang, J.; Chen, X.; Ma, Y.; Zheng, Y.; Zhang, B.; Zhou, Y.; Zhan, J.; Xu, W. Repurposing clinically approved drugs for COVID-19 treatment targeting SARS-CoV-2 papain-like protease (2021), Int. J. Biol. Macromol., 188, 137-146 .
[Jamalan 2021] Jamalan, M.; Barzegari, E.; Gholami-Borujeni, F. Structure-based screening to discover new inhibitors for papain-like proteinase of SARS-CoV-2 an in silico study (2021), J. Proteome Res., 20, 1015-1026 .
[Arya 2022] Arya, R.; Prashar, V.; Kumar, M. Evaluating stability and activity of SARS-CoV-2 PLpro for high-throughput screening of inhibitors (2022), Mol. Biotechnol., 64, 1-8 .
[Osipiuk 2021] Osipiuk, J.; Azizi, S.A.; Dvorkin, S.; Endres, M.; Jedrzejczak, R.; Jones, K.A.; Kang, S.; Kathayat, R.S.; Kim, Y.; Lisnyak, V.G.; Maki, S.L.; Nicolaescu, V.; Taylor, C.A.; Tesar, C.; Zhang, Y.A.; Zhou, Z.; Randall, G.; Michalska, K.; Snyder, S.A.; Dickinson, B.C.; Joachimiak, A. Structure of papain-like protease from SARS-CoV-2 and its complexes with non-covalent inhibitors (2021), Nat. Commun., 12, 743 .
[Li 2021] Li, L.; Ma, L.; Hu, Y.; Li, X.; Yu, M.; Shang, H.; Zou, Z. Natural biflavones are potent inhibitors against SARS-CoV-2 papain-like protease (2021), Phytochemistry, 193, 112984 .
[Zhao 2021] Zhao, Y.; Du, X.; Duan, Y.; Pan, X.; Sun, Y.; You, T.; Han, L.; Jin, Z.; Shang, W.; Yu, J.; Guo, H.; Liu, Q.; Wu, Y.; Peng, C.; Wang, J.; Zhu, C.; Yang, X.; Yang, K.; Lei, Y.; Guddat, L.W.; Xu, W.; Xiao, G.; Sun, L.; Zhang, L.; Rao, Z.; Yang, H. High-throughput screening identifies established drugs as SARS-CoV-2 PLpro inhibitors (2021), Protein Cell, 12, 877-888 .
[Mahmoudvand 2021] Mahmoudvand, S.; Shokri, S. Interactions between SARS coronavirus 2 papain-like protease and immune system A potential drug target for the treatment of COVID-19 (2021), Scand. J. Immunol., 94, e13044 .
[Cheng 2022] Cheng, Y.; Borum, R.; Clark, A.; Jin, Z.; Moore, C.; Fajtova, P.; ODonoghue, A.; Carlin, A.; Jokerst, J. A dual-color fluorescent probe allows simultaneous imaging of main and papain-like proteases of SARS-CoV-2-infected cells for accurate detection and rapid inhibitor screening (2022), Angew. Chem. Int. Ed. Engl., 61, e202113617 .
[Ratia 2008] Ratia, K.; Pegan, S.; Takayama, J.; Sleeman, K.; Coughlin, M.; Baliji, S.; Chaudhuri, R.; Fu, W.; Prabhakar, B.S.; Johnson, M.E.; Baker, S.C.; Ghosh, A.K.; Mesecar, A.D. A noncovalent class of papain-like protease/deubiquitinase inhibitors blocks SARS virus replication (2008), Proc. Natl. Acad. Sci. USA, 105, 16119-16124.